Sodium/lithium ABC transporter complex
Organism: Escherichia coli K-12
Complex Portal accession: CPX-4443

ABC transporter complex implicated in multi-drug resistance, exhibiting dual functionality as a drug efflux pump, binding tetracyclines, and a Na+ (Li+)/H+ antiporter. Member of the ATP-binding cassette (ABC) superfamily of transporters, eukaryote-type (EK-type) subfamily.

Properties: ATP-binding cassette (ABC) transporters are integral membrane proteins that actively transport molecules across the lipid membrane against a concentration gradient, using the energy derived from the hydrolysis of ATP. Transmembrane-domain (TMD) containing proteins form the transport channel and consist of several membrane-spanning alpha-helices. Nucleotide binding domain (NBD) proteins bind and hydrolyse ATP inducing conformational changes in these proteins. EK-type ABC transporters are generally exporters, moving substances from the cytoplasm out of the cell and in some cases evolutionary modifications have led to gene fusion between the separate TMD and NBD component genes.

Gene Ontology: ATP binding (GO:0005524); ATPase-coupled transmembrane transporter activity (GO:0042626); ATP-binding cassette (ABC) transporter complex, substrate-binding subunit-containing (GO:0055052); efflux transmembrane transporter activity (GO:0015562); drug transmembrane transport (GO:0006855); tetracycline transmembrane transport (GO:0015904); sodium ion transmembrane transport (GO:0035725); lithium ion transmembrane transport (GO:0090452)

Components:
- ybhF (Probable multidrug ABC transporter ATP-binding protein YbhF, UniProt P0A9U1)
- ybhR (Probable multidrug ABC transporter permease YbhR, UniProt P0AFP9)
- ybhS (Probable multidrug ABC transporter permease YbhS, UniProt P0AFQ2)

Ligands: Tetracycline (CHEBI:27902); Sodium (CHEBI:29101); Lithium (CHEBI:49713)
EC: 3.6.3
Evidence: biological system reconstruction evidence based on inference from background scientific knowledge used in manual assertion (ECO:0005547)
References: PMID 27112147, PMID 18634750, PMID 32390957